Organism: Gallus gallus

Steps in order:

Step 1. inosine 5'-monophosphate (IMP) + H2O => inosine + orthophosphate
Inputs: H2O + IMP
Outputs: Pi + Ino
Compartment: cytosol
Catalyst: NT5C2, 5'-nucleotidase activity (EC 3.1.3.5)
Cytosolic NT5C2 (5'-nucleotidase, cytosolic II) catalyzes the hydrolysis of inosine 5'-monophosphate (IMP) to yield inosine and orthophosphate. Chicken NT5C2 is known only as the predicted protein product of a cDNA; the reaction shown here is inferred from its better-studied human counterpart.
Where:
  Ino = inosine
Follows, from another pathway: 5'-phosphoribosyl-5-formaminoimidazole-4-carboxamide (FAICAR) <=> inosine 5'-monophosphate + H2O
Next: step 2

Step 2. inosine + orthophosphate <=> hypoxanthine + D-ribose 1-phosphate
Inputs: Pi + Ino
Outputs: R1P + hypoxanthine
Compartment: cytosol
Catalyst: NP (Unknown), purine-nucleoside phosphorylase activity (EC 2.4.2.1)
Cytosolic NP (purine nucleoside phosphorylase) catalyzes the reversible reaction of inosine and orthophosphate to form hypoxanthine and D-ribose 1-phosphate. Chicken NP is known only as the predicted protein product of a gene found by computational analysis of the genomic DNA sequence; the reaction shown here is inferred from its better-studied human counterpart.
Where:
  R1P = alpha-D-ribose 1-phosphate(2-)
Next: step 3

Step 3. hypoxanthine + H2O + NAD+ => xanthine + NADH + H+
Inputs: NAD + H2O + hypoxanthine
Outputs: XAN + NADH + H+
Compartment: cytosol
Catalyst: XDH, hypoxanthine dehydrogenase activity
Cytosolic xanthine dehydrogenase (XDH) catalyzes the reaction of hypoxanthine, H2O, and NAD+ to form xanthine and NADH + H+. Studies of partially purified enzyme from chicken liver established its dehydrogenase activity (and lack of oxidase activity, in contrast to homologous mammalian enzymes such as the one from bovine milk) (Richert and Westerfeld 1951; Morell 1955; Remy et al. 1955). While the gene encoding chicken XDH has been cloned and shown to encode active enzyme (Sato et al. 1995), the pure enzyme has not been extensively characterized and is therefore annotated here simply as a monomer with no cofactors.
Where:
  XAN = 9H-xanthine
PMID: 14827888, 13271394, 7852355, 14363260
Next: step 4

Step 4. xanthine + H2O + NAD+ => urate + NADH + H+
Inputs: XAN + NAD + H2O
Outputs: NADH + urate + H+
Compartment: cytosol
Catalyst: XDH, xanthine dehydrogenase activity (EC 1.17.1.4)
Cytosolic xanthine dehydrogenase (XDH) catalyzes the reaction of xanthine, H2O, and NAD+ to form urate and NADH + H+. Studies of partially purified enzyme from chicken liver established its dehydrogenase activity (and lack of oxidase activity, in contrast to homologous mammalian enzymes such as the one from bovine milk) (Richert and Westerfeld 1951; Morell 1955; Remy et al. 1955). While the gene encoding chicken XDH has been cloned and shown to encode active enzyme (Sato et al. 1995), the pure enzyme has not been extensively characterized and is therefore annotated here simply as a monomer with no cofactors.
Where:
  urate = 7,9-dihydro-1H-purine-2,6,8(3H)-trione
PMID: 14827888, 13271394, 7852355, 14363260

Participating genes (3): NT5C2, Unknown, XDH

Name of the pathway: Urate synthesis
Reactome R-GGA-421178; GO: urate biosynthetic process (GO:0034418)

Part of: Purine metabolism

The conversion of inosine monophosphate (IMP) to urate is the major route by which excess nitrogen is excreted from the body in chickens and other birds (Krebs 1977).
PMID: 358796